Pathway: 4-amino-4-deoxy-alpha-L-arabinose undecaprenyl phosphate biosynthesis
Organism: Escherichia coli (strain K12)

Class: Glycolipid biosynthesis

Sub-pathway: 4-amino-4-deoxy-alpha-L-arabinose undecaprenyl phosphate from UDP-4-deoxy-4-formamido-beta-L-arabinose and undecaprenyl phosphate
Step 1 of 2: Undecaprenyl-phosphate 4-deoxy-4-formamido-L-arabinose transferase, gene arnC (b2254), UniProt P77757, EC 2.4.2.53
  UDP-4-deoxy-4-formamido-beta-L-arabinose + di-trans,octa-cis-undecaprenyl phosphate = 4-deoxy-4-formamido-alpha-L-arabinopyranosyl di-trans,octa-cis-undecaprenyl phosphate + UDP [RHEA:27722] PMID:15695810
  Location: Cell inner membrane; Multi-pass membrane protein
  Evidence for the pathway: experimental (PMID:17928292)
Step 2 of 2: Probable 4-deoxy-4-formamido-L-arabinose-phosphoundecaprenol deformylase ArnD, gene arnD (b2256), UniProt P76472, EC 3.5.1.n3
  4-deoxy-4-formamido-alpha-L-arabinopyranosyl di-trans,octa-cis-undecaprenyl phosphate + H2O = 4-amino-4-deoxy-alpha-L-arabinopyranosyl di-trans,octa-cis-undecaprenyl phosphate + formate [RHEA:27734] PMID:15695810
  Function: Catalyzes the deformylation of 4-deoxy-4-formamido-L-arabinose-phosphoundecaprenol to 4-amino-4-deoxy-L-arabinose-phosphoundecaprenol. The modified arabinose is attached to lipid A and is required for resistance to polymyxin and cationic antimicrobial peptides (Probable).
  Evidence for the pathway: experimental (PMID:17928292)
